MNXR191712: reaction in the MetaNetX namespace

Reaction: (2R)-2-hydroxy-2-(indol-3-yl)acetaldehyde (MNXM2936) + O2 (MNXM735438) = H2O2 (MNXM732620) + indole-3-glyoxal (MNXM8734)
Mass and charge balanced.
EC numbers: 1.1.3.M5

The same reaction in each source database:
- MetaCyc RXN-5403: (2R)-2-hydroxy-2-(indol-3-yl)acetaldehyde + dioxygen => (indol-3-yl)glyoxal + hydrogen peroxide
